Polypeptide chain elongation in Cupriavidus pinatubonensis (strain JMP 134 / LMG 1197) (Cupriavidus necator (strain JMP 134))

Class: Protein biosynthesis

Member: Elongation factor P, gene efp (Reut_A2246), UniProt Q46Z24
  Location: Cytoplasm
  Function: Involved in peptide bond synthesis. Stimulates efficient translation and peptide-bond synthesis on native or reconstituted 70S ribosomes in vitro. Probably functions indirectly by altering the affinity of the ribosome for aminoacyl-tRNA, thus increasing their reactivity as acceptors for peptidyl transferase.
  Evidence for the pathway: by sequence model
